# Elexacaftor, ivacaftor and tezacaftor
KEGG drug D11700
Also called: Trikafta (TN); Kaftrio (TN)

## Properties
  Component: Elexacaftor, Ivacaftor, Tezacaftor

## Efficacy
  Cystic fibrosis treatment

## Diseases
  Cystic fibrosis (CFTR F508del mutation)

## Targets
  CFTR* [HSA_VAR:1080v1]

## Pathways of the targets
  ABC transporters (hsa02010)
  Tight junction (hsa04530)
  Gastric acid secretion (hsa04971)
  Pancreatic secretion (hsa04972)
  Bile secretion (hsa04976)

## Metabolism
  Enzyme: CYP3A

## Class
  Metabolizing enzyme substrate
  DG01633  CYP3A/CYP3A4 substrate

## Classification
  Anatomical Therapeutic Chemical (ATC) classification > R RESPIRATORY SYSTEM > R07 OTHER RESPIRATORY SYSTEM PRODUCTS > R07A OTHER RESPIRATORY SYSTEM PRODUCTS > R07AX Other respiratory system products > R07AX32 Ivacaftor, tezacaftor and elexacaftor
  USP drug classification > Respiratory Tract/Pulmonary Agents > Cystic Fibrosis Agents > Transmembrane Conductance Regulator Modulators > Elexacaftor/ Tezacaftor/ Ivacaftor
  Drug groups > Metabolizing enzyme substrate > DG01633  CYP3A/CYP3A4 substrate
  Target-based classification of drugs > Transporters > ABC transporters > ABCC subfamily > CFTR* [HSA_VAR:1080v1]
  New drug approvals in the USA [br08319.html] > New molecular entities and new therapeutic biological products
  New drug approvals in Europe [br08329.html] > European public assessment reports (EPAR) authorised medicine
  New drug approvals in the USA, Europe and Japan [br08328.html] > Approval dates by FDA, EMA and PMDA
  Drug metabolizing enzymes and transporters [br08309.html] > Drug metabolizing enzymes
  Pharmacogenomic biomarkers [br08341.html] > Germline mutations in genetic disorder treatments

## Comment
  ATC code: R07AX32
  Product: D11700<US>

## Cross-references
  PubChem: 405226566
